Relations of Homo sapiens GP1BB in Comparative Toxicogenomics Database, through Pathway Commons
This database curates links between chemicals and genes. Its gene-to-gene pairs are inferred by rule, often only because both genes are linked to the same chemical, so the cited papers may not show a direct effect.

GP1BB has its expression controlled by TGFB1 [PMID 30165855]; TP53 [PMID 19946333].
GP1BB is affected by 17beta-estradiol [PMID 30165855]; 5-fluorouracil [PMID 16584549]; Arsenic [PMID 28793237]; N(alpha)-methyl-L-tryptophan [PMID 31054353]; Vanadium [PMID 19000753]; acrylamide [PMID 32763439]; aflatoxin B1 [PMID 27153756]; benzene [PMID 15929907]; benzene-1,2,4-triol [PMID 17572062]; benzo[a]pyrene [PMID 27901495]; cadmium atom [PMID 24376830, 35301059]; carmustine [PMID 15980968]; cisplatin [PMID 19561079]; dimethylarsinic acid [PMID 28793237]; niclosamide [PMID 36318118]; paracetamol [PMID 22230336]; sodium arsenite [PMID 29301061]; troglitazone [PMID 19140230]; valproic acid [PMID 29154799].